Organism: Photorhabdus laumondii subsp. laumondii (strain DSM 15139 / CIP 105565 / TT01) (Photorhabdus luminescens subsp. laumondii)

Member: Phosphate acyltransferase, gene plsX (plu2836), UniProt Q7N383, EC 2.3.1.274
  a fatty acyl-[ACP] + phosphate = an acyl phosphate + holo-[ACP] [RHEA:42292]
  Location: Cytoplasm
  Evidence for the pathway: by sequence model
Member: Glycerol-3-phosphate acyltransferase, gene plsY (plu3975), UniProt Q7N0B7, EC 2.3.1.275
  an acyl phosphate + sn-glycerol 3-phosphate = a 1-acyl-sn-glycero-3-phosphate + phosphate [RHEA:34075]
  Location: Cell inner membrane; Multi-pass membrane protein
  Function: Catalyzes the transfer of an acyl group from acyl-phosphate (acyl-PO(4)) to glycerol-3-phosphate (G3P) to form lysophosphatidic acid (LPA). This enzyme utilizes acyl-phosphate as fatty acyl donor, but not acyl-CoA or acyl-ACP.
  Evidence for the pathway: by sequence model

Pathway: phospholipid metabolism (lipid metabolism) in Photorhabdus laumondii subsp. laumondii (strain DSM 15139 / CIP 105565 / TT01) (Photorhabdus luminescens subsp. laumondii).
